Pathway figure: Mechanosensing by the nucleus
Paper: Interactions between Growth of Muscle and Stature: Mechanisms Involved and Their Nutritional Sensitivity to Dietary Protein: The Protein-Stat Revisited. D Joe Millward. Nutrients. 2021 Mar;13(3):729. PMC7996181, F9
Automatic matches of the figure's words to Homo sapiens gene names (unchecked): AKT1, SRC, LMNA

Caption: Mechanosensing by the nucleus. (A and a) High nuclear tension can induce conformational changes in lamin A, C and B1/B2 coiled-coil dimers, which sterically inhibits access by kinases, Cyclin-dependent kinases (Cdk’s), protein kinase C (PKC), and protein kinase B, (Akt), which would otherwise increase lamin turnover. (B and b) Pulling on nesprin-1, (the LINC complex of Nesprin and sun domain-containing protein 2 (SUN2) which tethers the nucleus to the cytoskeleton), leads to phosphorylation of emerin by non-receptor tyrosine kinase (SRC) with stress stiffening of the nucleus influencing downstream mechanoresponses: e.g., formation of stress fibres, migration, localisation of YAP and TAZ, and serum response factor transcription. (C and c) Mechanosensitive transcription factors such as YAP and TAZ, which influence growth in the Hippo pathway, (see ), translocate into the nucleus under stress to modulate gene expression. (D and d) Mechanical stress leads to nuclear localisation of RARγ, (retinoic acid receptor γ) which directly regulates LMNA (lamins A and C gene) transcription. (E and e) Application of mechanical force may lead to changes in chromatin conformation (e.g., local stretching of genes), thereby altering transcriptional activity. (F) High tension can induce membrane dilation and may lead to transient ruptures, allowing for the exchange and mislocalisation of nucleoplasmic and cytoplasmic factors. Copied and modified from Cho, Irianto, and Discher 2017 [] under a Creative Commons License (Attribution–Noncommercial–Share Alike 4.0 International license).
